FogE, Cytochrome P450 (MITE MITE0000457; uniprot A0A017SFB8, genpept EYE95339.1)

Organism: Aspergillus ruber CBS 135680
Cluster: flavoglaucin (MIBiG BGC0002234)
Cofactors: Heme, Fe

Reaction 1: hydroxylation. aromatic hydroxylation of flavoglaucin biosynthetic intermediate
  CCCCCCCc1cccc(O)c1CO => CCCCCCCc1c(O)ccc(O)c1CO [intermediate]
  reaction SMARTS: [#6:1]1(-[#8:7]):[#6:5]:[#6:6]:[#6:4]:[#6:2](-[#6:10]-[#6:11]-[#6:12]-[#6:13]-[#6:14]-[#6:15]-[#6:16]):[#6:3]:1-[#6:8]-[#8:9]>>[#6:1]1(-[#8:7]):[#6:5]:[#6:6]:[#6:4](-[#8]):[#6:2](-[#6:10]-[#6:11]-[#6:12]-[#6:13]-[#6:14]-[#6:15]-[#6:16]):[#6:3]:1-[#6:8]-[#8:9]
  evidence: Knock-out studies; doi:10.1021/acs.orglett.0c00440

References: doi:10.1021/acs.orglett.0c00440